Ortholog: telomere length regulation protein
KEGG ortholog K11116
Symbol: TEN1

Genes in model organisms:
Saccharomyces cerevisiae (budding yeast): TEN1
